XMP biosynthesis via salvage pathway: steps and enzymes across species

Class: Purine metabolism. Curated in 297 organisms.

Sub-pathway: XMP from xanthine
Step 1 of 1:
- Xanthine phosphoribosyltransferase (EC 2.4.2.22), 162 proteins: XMP + diphosphate = xanthine + 5-phospho-alpha-D-ribose 1-diphosphate
- Xanthine-guanine phosphoribosyltransferase (EC 2.4.2.-, 2.4.2.22), 124 proteins: GMP + diphosphate = guanine + 5-phospho-alpha-D-ribose 1-diphosphate; XMP + diphosphate = xanthine + 5-phospho-alpha-D-ribose 1-diphosphate; IMP + diphosphate = hypoxanthine + 5-phospho-alpha-D-ribose 1-diphosphate
- Xanthine phosphoribosyltransferase 1 (EC 2.4.2.22), 6 proteins: XMP + diphosphate = xanthine + 5-phospho-alpha-D-ribose 1-diphosphate
- Xanthine phosphoribosyltransferase 2 (EC 2.4.2.22), 6 proteins: XMP + diphosphate = xanthine + 5-phospho-alpha-D-ribose 1-diphosphate
- Hypoxanthine-guanine-xanthine phosphoribosyltransferase (EC 2.4.2.22, 2.4.2.8), 4 proteins: IMP + diphosphate = hypoxanthine + 5-phospho-alpha-D-ribose 1-diphosphate; GMP + diphosphate = guanine + 5-phospho-alpha-D-ribose 1-diphosphate; XMP + diphosphate = xanthine + 5-phospho-alpha-D-ribose 1-diphosphate
- Xanthine-guanine phosphoribosyltransferase 1 (EC 2.4.2.-, 2.4.2.22), 1 protein: GMP + diphosphate = guanine + 5-phospho-alpha-D-ribose 1-diphosphate; XMP + diphosphate = xanthine + 5-phospho-alpha-D-ribose 1-diphosphate; IMP + diphosphate = hypoxanthine + 5-phospho-alpha-D-ribose 1-diphosphate
- Xanthine-guanine phosphoribosyltransferase 2 (EC 2.4.2.-, 2.4.2.22), 1 protein: GMP + diphosphate = guanine + 5-phospho-alpha-D-ribose 1-diphosphate; XMP + diphosphate = xanthine + 5-phospho-alpha-D-ribose 1-diphosphate; IMP + diphosphate = hypoxanthine + 5-phospho-alpha-D-ribose 1-diphosphate
